Pathway figure: Phospholipid synthesis pathway in B
Paper: Involvement of the YneS/YgiH and PlsX proteins in phospholipid biosynthesis in both Bacillus subtilis and Escherichia coli. Mika Yoshimura, et al. BMC Microbiol. 2007;7:69-69. PMC1950310, F1
Candidate Homo sapiens genes, from OCR of the figure and alias matching: NDUFAB1, GNAS

Caption: Phospholipid synthesis pathway in B. subtilis. Abbreviations: GpsA, NAD(P)H-dependent glycerol-3-phosphate dehydrogenase; GlpD, glycerol-3-phosphate dehydrogenase; GlpT, glycerol-3-phosphate permease; GlpF, glycerol uptake facilitator protein; GlpK, glycerol kinase; PlsC, 1-acylglycerol-3-phosphate O-acyltransferase; CdsA, phosphatidate cytidylyltransferase.
